EC 2.3.2.B14: L,D-transpeptidase (BRENDA)
Reaction: Generates 3->3 cross-links in peptidoglycan, catalyzing the cleavage of the mDap(3)-D-Ala4 bond of a tetrapeptide donor stem and the formation of a bond between the carbonyl of mDap3 of the donor stem and the side chain of mDap3 of the acceptor stem.
Class: Transferases > Acyltransferases > Aminoacyltransferases
Synonyms: L,D-transpeptidase, L,D-transpeptidase 2, LdtBS, Ldtfm, Ldtfm217, Ldtfs, LdtMt1, LdtMt2, MT0125, MT2594, transpeptidase

Protein:
- Enterococcus faecium, Bacillus subtilis, Bacillus subtilis 168, Enterococcus faecalis, Enterococcus faecalis JH2-2, Enterococcus faecium M512, Mycobacterium tuberculosis, Mycobacterium tuberculosis H37Rv, Mycobacteroides abscessus, Mycobacteroides abscessus CIP104536T, Mycobacterium tuberculosis CDC 1551 [Magnet 2007a, Magnet 2007b, Biarrotte-Sorin 2006, Dubee 2012a, Dubee 2012b, Lavollay 2011, Gupta 2010]
- Danish strain 1331; Mycobacterium tuberculosis variant bovis, Mycobacterium tuberculosis variant bovis BCG Copenhagen [Nolan 2010]
- ldtB (I6Y9J2); Mycobacterium tuberculosis, Mycobacterium tuberculosis H37Rv [Bianchet 2017, Steiner 2017]
- ldtB (O53223); Mycobacterium tuberculosis, Mycobacterium tuberculosis CDC 1551 [Erdemli 2012, Ntombela 2018]
- Rv1433 (O06825) (isoform L,D-transpeptidase 3); Mycobacterium tuberculosis, Mycobacterium tuberculosis H37Rv [Libreros-Zuniga 2019]

Substrates and products:
- gene MT2594 (Rv2518c) encodes an L,Dtranspeptidase for synthesis of non-classical 3->3 cross-linkages; Mycobacterium tuberculosis, Mycobacterium tuberculosis CDC 1551 [Gupta 2010]
- the enzyme also shows low beta-lactamase activity with nitrocefin (i.e. 3-(2,4-dinitrostyryl)-(6R,7R)-7-(2-thienylacetamido)-ceph-3-em-4-carboxylic acid) with Km of 0.016 mM and kcat of 0.01 s-1 (in 20 mM HEPES (pH 7.5) and 300 mM NaCl, temperature not specified in the publication); Mycobacterium tuberculosis [Erdemli 2012]
- the enzyme is specific for disaccharide-peptides containing an L-Ala-L-Ala side chain in both the acceptor and donor substrates; Bacillus subtilis, Bacillus subtilis 168 [Magnet 2007b]
- (L-Lys)3-D-iso-Asn + (L-Lys)3-L-Ala-L-Ala -> ?; Enterococcus faecium, Enterococcus faecium M512 [Magnet 2007b]
- (L-Lys)3-L-Ala-L-Ala + ? -> ?; Bacillus subtilis, Bacillus subtilis 168 [Magnet 2007b]
- 2 GlcNAc-MurNAc-L-Ala-D-iGluNH2-meso-diaminopimelic acid-NH2-D-Ala -> GlcNAc-MurNAc-L-Ala-D-iGluNH2-meso-diaminopimelic acid-NH2-D-Ala 3->3 crosslinked at the mesoDapNH2 position; Mycobacterium tuberculosis, Mycobacterium tuberculosis CDC 1551 [Gupta 2010]
- AcPhe-tRNA + puromycin -> tRNA + AcPhe-puromycin; Enterococcus faecium [Magnet 2007a]
- meso-diaminopimelic acid + (L-Lys)3-D-iso-Asn -> ?; Enterococcus faecalis, Enterococcus faecalis JH2-2 [Magnet 2007b]
- meso-diaminopimelic acid + (L-Lys)3-L-Ala-L-Ala -> ?; Enterococcus faecalis, Enterococcus faecalis JH2-2 [Magnet 2007b]
- peptidyl-tRNA1 + alpha-aminoacyl-tRNA2 -> tRNA1 + peptidyl-amino-tRNA2; Enterococcus faecium [Magnet 2007a]

Inhibitors (-):
- investigation of the binding interactions carbapenems (biapenem, imipenem, meropenem, and tebipenem) using a two-layered ONIOM model. The carbapenems exhibit reasonable binding interactions towards LdtB. Increasing the number of amino acid residues that form hydrogen bond interactions in the QM layer shows significant impact in binding interaction energy differences and the stabilities of the carbapenems inside the active pocket. The hydrogen bond interactions and charge transfer from the bonding to anti-bonding orbitals between catalytic residues of the enzyme and selected ligands enhances the binding and stability of carbapenem-LdtB complexes; Mycobacterium tuberculosis [Ntombela 2018]
- not inhibited by clavulanic acid; Mycobacterium tuberculosis [Erdemli 2012]
- the intact catalytic site is required for the acylation by beta-lactams; Mycobacterium tuberculosis [Steiner 2017]
- 6-aminopenicillanic acid (high degree of Cys354 modification, occurrence of a possible coupling reaction); Mycobacterium tuberculosis [Steiner 2017]
- amoxicillin (no covalent adduct observed); Mycobacterium tuberculosis [Steiner 2017]
- biapenem (high degree of Cys354 modification); Mycobacterium tuberculosis [Steiner 2017]
- biapenem (investigation of the binding interactions using a two-layered ONIOM model); Mycobacterium tuberculosis [Ntombela 2018]
- carbapenem beta-32; Enterococcus faecium [Dubee 2012a]
- cefotaxime; Mycobacterium tuberculosis [Dubee 2012b]
- ceftriaxone; Mycobacterium tuberculosis [Dubee 2012b]
- cephalothin; Mycobacterium tuberculosis [Dubee 2012b]
- doripenem; Enterococcus faecium, Mycobacterium tuberculosis [Dubee 2012a, Dubee 2012b]
- doripenem (high degree of Cys354 modification); Mycobacterium tuberculosis [Steiner 2017]
- ertapenem; Enterococcus faecium, Mycobacterium tuberculosis [Dubee 2012a, Dubee 2012b, Erdemli 2012]
- ertapenem (high degree of Cys354 modification); Mycobacterium tuberculosis [Steiner 2017]
- faropenem (high degree of Cys354 modification, fast degradation following the initial acylation event); Mycobacterium tuberculosis [Steiner 2017]
- faropenem daloxate (high degree of Cys354 modification, fast degradation following the initial acylation event); Mycobacterium tuberculosis [Steiner 2017]
- Imipenem; Enterococcus faecium, Mycobacterium tuberculosis [Dubee 2012a, Dubee 2012b]
- Imipenem (investigation of the binding interactions using a two-layered ONIOM model); Mycobacterium tuberculosis [Ntombela 2018]
- Imipenem (irreversible inhibition, imipenem binds only the catalytically active enzyme with apparent submicromolar affinity); Mycobacterium tuberculosis [Erdemli 2012]
- meropenem; Enterococcus faecium, Mycobacterium tuberculosis [Dubee 2012a, Dubee 2012b]
- meropenem (high degree of Cys354 modification); Mycobacterium tuberculosis [Steiner 2017]
- meropenem (investigation of the binding interactions using a two-layered ONIOM model); Mycobacterium tuberculosis [Ntombela 2018]
- meropenem (meropenem binds only the catalytically active enzyme with apparent submicromolar affinity); Mycobacterium tuberculosis [Erdemli 2012]
- penicillin-G (no covalent adduct observed); Mycobacterium tuberculosis [Steiner 2017]
- piperacillin (high degree of Cys354 modification); Mycobacterium tuberculosis [Steiner 2017]
- pivmecillinam (no covalent adduct observed); Mycobacterium tuberculosis [Steiner 2017]
- tebipenem (high degree of Cys354 modification); Mycobacterium tuberculosis [Steiner 2017]
- tebipenem (investigation of the binding interactions using a two-layered ONIOM model); Mycobacterium tuberculosis [Ntombela 2018]

Localisation:
- cell wall; Mycobacterium tuberculosis [Erdemli 2012]
- ribosome; Mycobacteroides abscessus [Lavollay 2011]

Variants:
- C354A (inactive); Mycobacterium tuberculosis [Erdemli 2012]
- C354A (mutant does not display adduct formation with inhibitors faropenem or 6-aminopenicillanic acid); Mycobacterium tuberculosis [Steiner 2017]
- H336A (no cysteine acylation by inhibitors can be detected in a 0-500-s time frame); Mycobacterium tuberculosis [Steiner 2017]
- H352A (mutation does not show a decrease in the rate of the acylation reaction by inhibitors); Mycobacterium tuberculosis [Steiner 2017]

Subunits:
- monomer; Enterococcus faecium [Biarrotte-Sorin 2006]
- monomer (x-ray crystallography); Mycobacterium tuberculosis [Erdemli 2012]

pH optimum:
- 7.8 (pH optimum for beta-lactamase activity with nitrocefin); Mycobacterium tuberculosis [Erdemli 2012]

Thermal stability:
- in presence of beta-lactam antibiotics, a thermal shift ranging from -6.1°C for biapenem to 2.2°C for faropenem is observed; Mycobacterium tuberculosis [Libreros-Zuniga 2019]
- 40.9 °C (melting temperature); Mycobacterium tuberculosis [Libreros-Zuniga 2019]

Storage:
- -20°C, 50 mM Tris-HCl pH 7.5 containing 100 mM NaCl; Bacillus subtilis [Magnet 2007b]
- -80 °C, 50 mM Tris-HCl pH 7.5 containing 300 mM NaCl; Enterococcus faecalis [Magnet 2007b]

Crystal structure:
- 5,5'-dithio-bis-2-nitrobenzoic acid derivative, to 1.55 A resolution. The compound binds to the catalytic cysteine residue, Cys354, in both chains of the asymmetric unit; Mycobacterium tuberculosis [Steiner 2017]
- apo and faropenem-acylated forms of Ldt3 at 1.3 and 1.8 A resolution, respectively. The structures revealed a fold and catalytic diad similar to those of other Ldt enzymes. Docking of beta-lactam antibiotics at the active site suggests interaction with conserved amino acids. Faropenem may be degraded after Cys246 acylation, and possibly only a beta-hydroxybutanoate or an acetyl group covalently attached to the enzyme remains; Mycobacterium tuberculosis [Libreros-Zuniga 2019]
- crystal structures of L,D-transpeptidase 2 complexed with biapenem or tebipenem. Biapenem and tebipenem bind to the outer cavity, covalently inactivate the enzyme, and subsequently degrade via an S-conjugate elimination mechanism; Mycobacterium tuberculosis [Bianchet 2017]
- hanging drop vapor diffusion method, using 0.1 M HEPES (pH 7.5), 1 M succinic acid, and 1% (w/v) PEG MME 2000; Mycobacterium tuberculosis [Erdemli 2012]
- sitting drop vapour diffusion method; Enterococcus faecium [Biarrotte-Sorin 2006]

Cloning:
- expressed in Escherichia coli; Enterococcus faecium, Bacillus subtilis, Enterococcus faecalis [Magnet 2007a, Magnet 2007b, Biarrotte-Sorin 2006, Dubee 2012a]
- expressed in Escherichia coli BL21(DE3) cells; Mycobacterium tuberculosis [Dubee 2012b, Gupta 2010]
- expressed in Mycobacterium bovis strain Bacille Calmette-Guerin; Mycobacterium tuberculosis variant bovis [Nolan 2010]
- the extramembrane portion of the L,D-transpeptidase is expressed in Escherichia coli BL21(DE3) cells; Mycobacterium tuberculosis [Erdemli 2012]

Purification:
- affinity anion exchange chromatography and gel filtration; Enterococcus faecium [Magnet 2007b]
- Ni-NTA agarose resin column chromatography and Superdex 75 gel filtration; Mycobacterium tuberculosis [Dubee 2012b]
- Ni-NTA agarose resin column chromatography, MonoQ column chromatography, and Superdex HR10/30 gel filtration; Mycobacterium tuberculosis [Gupta 2010]
- Ni2+ nitrilotriacetate-agarose resin affinity chromatography; Bacillus subtilis [Magnet 2007b]
- Ni2+ nitrilotriacetate-agarose resin affinity chromatography, MonoQ HR5/5 chromatography, and Superdex HR10/30 column gel filtration; Enterococcus faecalis [Magnet 2007b]
- nickel affinity column chromatography and Sepharose 12 column chromatography; Mycobacterium tuberculosis [Erdemli 2012]

Names used:
- L,D-transpeptidase; Bacillus subtilis, Enterococcus faecalis, Enterococcus faecium, Mycobacterium tuberculosis, Mycobacteroides abscessus, Mycobacterium tuberculosis variant bovis [Magnet 2007b, Biarrotte-Sorin 2006, Dubee 2012a, Dubee 2012b, Lavollay 2011, Gupta 2010, Nolan 2010]
- L,D-transpeptidase 2; Mycobacterium tuberculosis [Erdemli 2012]
- LdtBS; Bacillus subtilis [Magnet 2007b]
- Ldtfm; Enterococcus faecium [Magnet 2007a, Magnet 2007b, Dubee 2012a]
- Ldtfm217; Enterococcus faecium [Biarrotte-Sorin 2006]
- Ldtfs; Enterococcus faecalis [Magnet 2007b]
- LdtMt1; Mycobacterium tuberculosis [Dubee 2012b]
- LdtMt2; Mycobacterium tuberculosis, Mycobacterium tuberculosis variant bovis [Gupta 2010, Nolan 2010, Erdemli 2012]
- MT0125; Mycobacterium tuberculosis [Erdemli 2012]
- MT2594; Mycobacterium tuberculosis [Gupta 2010]
- Rv1433; Mycobacterium tuberculosis [Libreros-Zuniga 2019]
- transpeptidase; Enterococcus faecium [Magnet 2007a]

References:
[Magnet 2007a] Magnet, S.; Bellais, S.; Dubost, L.; Fourgeaud, M.; Mainardi, J.L.; Petit-Frere, S.; Marie, A.; Mengin-Lecreulx, D.; Arthur, M.; Gutmann, L. Identification of the L,D-transpeptidases responsible for attachment of the Braun lipoprotein to Escherichia coli peptidoglycan (2007), J. Bacteriol., 189, 3927-3931.
[Magnet 2007b] Magnet, S.; Arbeloa, A.; Mainardi, J.L.; Hugonnet, J.E.; Fourgeaud, M.; Dubost, L.; Marie, A.; Delfosse, V.; Mayer, C.; Rice, L.B.; Arthur, M. Specificity of L,D-transpeptidases from Gram-positive bacteria producing different peptidoglycan chemotypes (2007), J. Biol. Chem., 282, 13151-13159.
[Biarrotte-Sorin 2006] Biarrotte-Sorin, S.; Hugonnet, J.E.; Delfosse, V.; Mainardi, J.L.; Gutmann, L.; Arthur, M.; Mayer, C. Crystal structure of a novel beta-lactam-insensitive peptidoglycan transpeptidase (2006), J. Mol. Biol., 359, 533-538.
[Dubee 2012a] Dubee, V.; Arthur, M.; Fief, H.; Triboulet, S.; Mainardi, J.L.; Gutmann, L.; Sollogoub, M.; Rice, L.B.; Etheve-Quelquejeu, M.; Hugonnet, J.E. Kinetic analysis of Enterococcus faecium L,D-transpeptidase inactivation by carbapenems (2012), Antimicrob. Agents Chemother., 56, 3409-3412.
[Dubee 2012b] Dubee, V.; Triboulet, S.; Mainardi, J.L.; Etheve-Quelquejeu, M.; Gutmann, L.; Marie, A.; Dubost, L.; Hugonnet, J.E.; Arthur, M. Inactivation of Mycobacterium tuberculosis L,D-transpeptidase LdtMt1 by carbapenems and cephalosporins (2012), Antimicrob. Agents Chemother., 56, 4189-4195.
[Lavollay 2011] Lavollay, M.; Fourgeaud, M.; Herrmann, J.L.; Dubost, L.; Marie, A.; Gutmann, L.; Arthur, M.; Mainardi, J.L. The peptidoglycan of Mycobacterium abscessus is predominantly cross-linked by L,D-transpeptidases (2011), J. Bacteriol., 193, 778-782.
[Gupta 2010] Gupta, R.; Lavollay, M.; Mainardi, J.L.; Arthur, M.; Bishai, W.R.; Lamichhane, G. The Mycobacterium tuberculosis protein LdtMt2 is a nonclassical transpeptidase required for virulence and resistance to amoxicillin (2010), Nat. Med., 16, 466-469.
[Nolan 2010] Nolan, S.T.; Lamichhane, G. Protective efficacy of BCG overexpressing an L,D-transpeptidase against M. tuberculosis infection (2010), PLoS ONE, 5, e13773.
[Erdemli 2012] Erdemli, S.B.; Gupta, R.; Bishai, W.R.; Lamichhane, G.; Amzel, L.M.; Bianchet, M.A. Targeting the cell wall of Mycobacterium tuberculosis: structure and mechanism of L,D-transpeptidase 2 (2012), Structure, 20, 2103-2115.
[Libreros-Zuniga 2019] Libreros-Zuniga, G.A.; Dos Santos Silva, C.; Salgado Ferreira, R.; Dias, M.V.B. Structural basis for the interaction and processing of beta-lactam antibiotics by L,D-transpeptidase 3 (LdtMt3) from Mycobacterium tuberculosis (2019), ACS Infect. Dis., 5, 260-271 .
[Bianchet 2017] Bianchet, M.A.; Pan, Y.H.; Basta, L.A.B.; Saavedra, H.; Lloyd, E.P.; Kumar, P.; Mattoo, R.; Townsend, C.A.; Lamichhane, G. Structural insight into the inactivation of Mycobacterium tuberculosis non-classical transpeptidase LdtMt2 by biapenem and tebipenem (2017), BMC Biochem., 18, 008 .
[Steiner 2017] Steiner, E.M.; Schneider, G.; Schnell, R. Binding and processing of beta-lactam antibiotics by the transpeptidase LdtMt2 from Mycobacterium tuberculosis (2017), FEBS J., 284, 725-741 .
[Ntombela 2018] Ntombela, T.; Fakhar, Z.; Ibeji, C.U.; Govender, T.; Maguire, G.E.M.; Lamichhane, G.; Kruger, H.G.; Honarparvar, B. Molecular insight on the non-covalent interactions between carbapenems and L,D-transpeptidase 2 from Mycobacterium tuberculosis ONIOM study (2018), J. Comput. Aided Mol. Des., 32, 687-701 .